Expression of high mobility group B1 and toll-like receptor-nuclear factor KB signaling pathway in chronic subdural hematomas
Expression of high mobility group B1 and toll-like receptor-nuclear factor κB signaling pathway in chronic subdural hematomas. Koji Osuka, et al. PLoS One. 2020;15(6):e0233643. PMC7263617, F4

High concentrations of high-mobility group box 1 (HMGB1) protein in the chronic subdural hematoma (CSDH) fluids activate Toll-like receptor 4 (TLR4) in the endothelial cells within the CSDH outer membranes, producing interleukin-6 (IL-6) through the TLR/NF-κB pathway. TRIF; Toll-receptor-associated activator of interferon, TRAM; Toll-receptor-associated molecule, TIRAP; Toll/interleukin-1 receptor-associated protein.

Possible Homo sapiens genes, matched automatically to the figure's text: HMGB1, TLR4, MYD88, TIRAP, IRAK4, TRAF6, IRF3
Possible Mus musculus genes, matched automatically to the figure's text: Hmgb1, Tlr4, Myd88, Tirap, Irak4, Traf6, Irf3
